Reaction: CO2 (MNXM13) + acetoacetyl-[acp] (MNXM727386) + acyl carrier protein = Acetyl-[pcp] (MNXM727672) + carboxyacetyl-[acyl-carrier protein] (MNXM731937)
Not balanced or not checked.
Compounds:
- CO2 (MNXM13; chebi:16526), CO2, charge 0, SMILES O=C=O
- acetoacetyl-[acp] (MNXM727386; chebi:2393), C4H5O2S*, charge 0, SMILES [*]SC(=O)CC(C)=O
- acyl carrier protein (named as in the source reaction)
- Acetyl-[pcp] (MNXM727672; chebi:2410), C2H3OS*, charge 0, SMILES [*]SC(C)=O
- carboxyacetyl-[acyl-carrier protein] (MNXM731937; chebi:17330), C3H3O3S*, charge 0, SMILES [*]SC(=O)CC(=O)O

The same reaction in each source database:
- BiGG: Acyl carrier protein + Acetoacetyl-ACP + CO2 CO2 = Acetyl-ACP + H+ + Malonyl-[acyl-carrier protein]
- BiGG: Acyl carrier protein + CO2 CO2 + Acetoacetyl-ACP = Acetyl-ACP + H+ + Malonyl-[acyl-carrier protein]
- BiGG: Acyl carrier protein + Acetoacetyl-ACP + CO2 CO2 = Acetyl-ACP + Malonyl-[acyl-carrier protein]

Names: 3-oxoacyl-[acyl-carrier-protein] synthase (n-C4 0); 3-oxoacyl-[acyl-carrier-protein] synthase (C4:0 forming)(mitochondrial); Beta-ketoacyl-ACP synthase; beta-ketoacyl-[acyl-carrier-protein] synthase II; beta-ketoacyl-[acyl-carrier-protein] synthase III; beta-ketoacyl-[acyl-carrier-protein] synthase I; fatty-acid synthase system; fatty-acyl-CoA synthase system
EC numbers: 2.3.1.-; 2.3.1.179 (beta-ketoacyl-[acyl-carrier-protein] synthase II); 2.3.1.180 (beta-ketoacyl-[acyl-carrier-protein] synthase III); 2.3.1.41 (beta-ketoacyl-[acyl-carrier-protein] synthase I); 2.3.1.85 (fatty-acid synthase system); 2.3.1.86 (fatty-acyl-CoA synthase system)
Source identifiers: BiGG 3OAS40_h, BiGG 3OAS40_m, BiGG KAS14, BiGG KAS14_1
MetaNetX MNXR145324
